Pathway figure: Illustration of cross-talk between the Hippo signaling and estrogen receptor mediated intracellular signaling
Paper: STK3/4 Expression Is Regulated in Uterine Endometrial Cells during the Estrous Cycle. Sohyeon Moon, et al. Cells. 2019 Dec;8(12):1643. PMC6952811, F6
Automatic matches of the figure's words to Homo sapiens gene names (unchecked): AIMP2, KRAS, HRAS, NRAS, ZHX2, ARAF, BRAF, RAF1, STK4, MAPK8, MAPK9, MAPK10, CRK, MAPK14, MAPK1, GRAP2, AHSA1, POLDIP2, MAPK11, MAPK12, MAPK13, YAP1, KLF5, CCN2

Caption: Illustration of cross-talk between the Hippo signaling and estrogen receptor mediated intracellular signaling. The Hippo signaling pathway includes a series of phosphorylation in STK3/4-LATS1/2-YAP axis. The signal of activation of STK3/4 is unknown in endometrial epithelium. The activation of the non-genomic pathway of membrane-bound estrogen receptor might be involved in the activation of STK3/4. The MAP4K pathway is one of candidates to activate LATS1/2 via unknown signaling.
